Pathway: L-arginine biosynthesis
Organism: Yarrowia lipolytica (strain CLIB 122 / E 150) (Yeast) (Candida lipolytica)

Class: Amino-acid biosynthesis

Sub-pathway: L-ornithine and N-acetyl-L-glutamate from L-glutamate and N(2)-acetyl-L-ornithine (cyclic)
Step 1 of 1: Arginine biosynthesis bifunctional protein ArgJ, mitochondrial, gene YALI0E13057g, UniProt Q6C627, EC 2.3.1.35, 2.3.1.1
  N(2)-acetyl-L-ornithine + L-glutamate = N-acetyl-L-glutamate + L-ornithine [RHEA:15349]
  L-glutamate + acetyl-CoA = N-acetyl-L-glutamate + CoA + H(+) [RHEA:24292]
  Location: Mitochondrion matrix
  Function: Catalyzes two activities which are involved in the cyclic version of arginine biosynthesis: the synthesis of acetylglutamate from glutamate and acetyl-CoA, and of ornithine by transacetylation between acetylornithine and glutamate.
  Evidence for the pathway: by sequence model

Sub-pathway: N(2)-acetyl-L-ornithine from L-glutamate
Step 1 of 4: Amino-acid acetyltransferase, mitochondrial, gene ARG2 (YALI0B16390g), UniProt Q6CEE1, EC 2.3.1.1
  L-glutamate + acetyl-CoA = N-acetyl-L-glutamate + CoA + H(+) [RHEA:24292]
  Location: Mitochondrion
  Function: N-acetylglutamate synthase involved in arginine biosynthesis.
Step 1 of 4: Arginine biosynthesis bifunctional protein ArgJ, mitochondrial, gene YALI0E13057g, UniProt Q6C627, EC 2.3.1.35, 2.3.1.1
  N(2)-acetyl-L-ornithine + L-glutamate = N-acetyl-L-glutamate + L-ornithine [RHEA:15349]
  L-glutamate + acetyl-CoA = N-acetyl-L-glutamate + CoA + H(+) [RHEA:24292]
  Location: Mitochondrion matrix
  Evidence for the pathway: by sequence model
Step 4 of 4: Acetylornithine aminotransferase, mitochondrial, gene ARG8 (YALI0D22847g), UniProt Q6C846, EC 2.6.1.11
  N(2)-acetyl-L-ornithine + 2-oxoglutarate = N-acetyl-L-glutamate 5-semialdehyde + L-glutamate [RHEA:18049]
  Cofactors: pyridoxal 5'-phosphate
  Location: Mitochondrion matrix

Sub-pathway: carbamoyl phosphate from bicarbonate
Step 1 of 1: Carbamoyl phosphate synthase arginine-specific small chain, gene CPA1 (YALI0D07370g), UniProt Q6C9Y4, EC 6.3.5.5
  hydrogencarbonate + L-glutamine + 2 ATP + H2O = carbamoyl phosphate + L-glutamate + 2 ADP + phosphate + 2 H(+) [RHEA:18633]
  L-glutamine + H2O = L-glutamate + NH4(+) [RHEA:15889]
  Location: Mitochondrion matrix
  Function: Small subunit of the arginine-specific carbamoyl phosphate synthase (CPSase). CPSase catalyzes the formation of carbamoyl phosphate from the ammonia moiety of glutamine, carbonate, and phosphate donated by ATP, the first step of the arginine biosynthetic pathway. The small subunit (glutamine amidotransferase) binds and cleaves glutamine to supply the large subunit with the substrate ammonia.
  Evidence for the pathway: by similarity
